Compound: Monocarboxylic acid amide
KEGG compound C03620

## Properties
- Formula: CH2NOR

## Reactions
- Monocarboxylic acid amide <=> Nitrile + H2O (R02828, EC 4.2.1.84)
- Monocarboxylic acid amide + H2O <=> Carboxylate + Ammonia (R03909, EC 3.5.1.4)

## Comment
- Generic compound in reaction hierarchy

## Cross-references
- PubChem: 6404
